MNXR199455: medium-chain-fatty-acid--[acyl-carrier-protein] ligase

Reaction: (2E)-2-butenoate + ATP + a soluble [acyl-carrier protein] = diphosphate + a crotonyl-[acp] + AMP
Mass and charge balanced.
EC numbers: 6.2.1.47 (medium-chain-fatty-acid--[acyl-carrier-protein] ligase)

The same reaction in each source database:
- MetaCyc RXN-22660: crotonate + a soluble [acyl-carrier protein] + ATP => a crotonyl-[acp] + AMP + diphosphate
